Trps1 (MGI:MGI:1927616)
GO-CAM causal activity model. Organism: Mus musculus.

Annotated activities:
- Trps1 acts causally upstream of or within positive regulation of extrinsic apoptotic signaling pathway via death domain receptors [genetic interaction: PMID 18363966]
- Trps1 acts causally upstream of or within cell surface receptor protein serine/threonine kinase signaling pathway [genetic interaction: PMID 18363966]
- Trps1 acts causally upstream of or within negative regulation of DNA-templated transcription [physical interaction: PMID 12444977]
- Trps1 acts causally upstream of or within chondrocyte differentiation [genetic interaction: PMID 18363966]
- Trps1 has protein binding; input Ctbp2 [physical interaction: PMID 12444977]
Other statements:
- Trps1 (located in nucleus) [direct assay: PMID 18363966]